Organism: Rattus norvegicus
Source: CORUM 5.0

Subunits:
- Cul5
- Eloa
- Elob
- Eloc
- Rbx1

Complex: Ubiquitin E3 ligase (Tceb1, Tceb2, Tceb3, Cul5, Rbx1)